Reaction: acetate + Arylalkylamine = an N-acetylarylamine + H2O
Not balanced or not checked.
Compounds:
- acetate (MNXM26; chebi:30089), C2H3O2, charge -1, SMILES CC(=O)[O-]
- Arylalkylamine (MNXM730118; keggC:C01890), H5N*, charge 0, SMILES [H]N([H])[*]([H])([H])[H]
- an N-acetylarylamine (MNXM735448; chebi:13790), C2H4NO*, charge 0, SMILES [*]NC(C)=O
- H2O (WATER; mnx:WATER), H2O, charge 0, SMILES [H]O[H]

The same reaction in each source database:
- KEGG: N-Acetylarylalkylamine + H2O <=> Arylalkylamine + Acetate

Names: N- acetylarylalkylamine amidohydrolase; arylalkyl acylamidase
EC numbers: 3.5.1.76 (arylalkyl acylamidase)
Source identifiers: KEGG R04727
MetaNetX MNXR148954
